Organism: Homo sapiens

Regulation collected from pathway and interaction resources:
- FZD3 (Frizzled-3) activates [this gene product] [SIGNOR; PMID 14977528, 17251915]
- SMO (Protein smoothened) activates [this gene product] [SIGNOR; PMID 16885213]
- Signalling regulators without a cited paper, each inhibits [this gene product]: CXCL8, TP53 [Wang]
- Signalling regulators without a cited paper, each activates [this gene product]: EDN1, IL12B, IL12RB1, IL23A, IL23R, JAK2, TNF, TYK2 [Wang]; JUN, NFKB1 [KEGG]
- NFKB1 complex induces transcription of [this gene product] [CytReg, ExTRI, TFactS, TRRUST; PMID 10530453, 11112786, 11115149, 11371564, 15958549, 16040075, 16617094, 16799643, 16825293, 25734337, 7479086, 8530498]
- NFKB1+NFKB2 complex induces transcription of [this gene product] [CytReg, ExTRI, TFactS, TRRUST; PMID 10530453, 11112786, 11115149, 11371564, 15958549, 16040075, 16617094, 16799643, 16825293, 25734337, 7479086, 8530498]
- NFKB1+REL complex induces transcription of [this gene product] [CytReg, ExTRI, TFactS, TRRUST; PMID 10530453, 11112786, 11115149, 11371564, 15958549, 16040075, 16617094, 16799643, 16825293, 25734337, 7479086, 8530498]
- NFKB1+RELA complex induces transcription of [this gene product] [CytReg, ExTRI, TFactS, TRRUST; PMID 10530453, 11112786, 11115149, 11371564, 15958549, 16040075, 16617094, 16799643, 16825293, 25734337, 7479086, 8530498]
- NFKB1+RELB complex induces transcription of [this gene product] [CytReg, ExTRI, TFactS, TRRUST; PMID 10530453, 11112786, 11115149, 11371564, 15958549, 16040075, 16617094, 16799643, 16825293, 25734337, 7479086, 8530498]
- NFKB2 complex induces transcription of [this gene product] [CytReg, ExTRI, TFactS, TRRUST; PMID 10530453, 11112786, 11115149, 11371564, 15958549, 16040075, 16617094, 16799643, 16825293, 25734337, 7479086, 8530498]
- NFKB2+REL complex induces transcription of [this gene product] [CytReg, ExTRI, TFactS, TRRUST; PMID 10530453, 11112786, 11115149, 11371564, 15958549, 16040075, 16617094, 16799643, 16825293, 25734337, 7479086, 8530498]
- NFKB2+RELA complex induces transcription of [this gene product] [CytReg, ExTRI, TFactS, TRRUST; PMID 10530453, 11112786, 11115149, 11371564, 15958549, 16040075, 16617094, 16799643, 16825293, 25734337, 7479086, 8530498]
- NFKB2+RELB complex induces transcription of [this gene product] [CytReg, ExTRI, TFactS, TRRUST; PMID 10530453, 11112786, 11115149, 11371564, 15958549, 16040075, 16617094, 16799643, 16825293, 25734337, 7479086, 8530498]
- REL complex induces transcription of [this gene product] [CytReg, ExTRI, TFactS, TRRUST; PMID 10530453, 11112786, 11115149, 11371564, 15958549, 16040075, 16617094, 16799643, 16825293, 25734337, 7479086, 8530498]
- RELA complex induces transcription of [this gene product] [CytReg, ExTRI, TFactS, TRRUST; PMID 10530453, 11112786, 11115149, 11371564, 15958549, 16040075, 16617094, 16799643, 16825293, 25734337, 7479086, 8530498]
- RELA+RELB complex induces transcription of [this gene product] [CytReg, ExTRI, TFactS, TRRUST; PMID 10530453, 11112786, 11115149, 11371564, 15958549, 16040075, 16617094, 16799643, 16825293, 25734337, 7479086, 8530498]
- RELB complex induces transcription of [this gene product] [CytReg, ExTRI, TFactS, TRRUST; PMID 10530453, 11112786, 11115149, 11371564, 15958549, 16040075, 16617094, 16799643, 16825293, 25734337, 7479086, 8530498]
- REL+RELA complex induces transcription of [this gene product] [CytReg, ExTRI, TFactS, TRRUST; PMID 10530453, 11112786, 11115149, 11371564, 15958549, 16040075, 16617094, 16799643, 16825293, 25734337, 7479086, 8530498]
- REL+RELB complex induces transcription of [this gene product] [CytReg, ExTRI, TFactS, TRRUST; PMID 10530453, 11112786, 11115149, 11371564, 15958549, 16040075, 16617094, 16799643, 16825293, 25734337, 7479086, 8530498]
- RELA (Transcription factor p65) induces transcription of [this gene product] [CytReg, ExTRI, HOCOMOCO, JASPAR, KEGG, RegNetwork, TRED, TRRUST, DoRothEA confidence A; PMID 10530453, 11112786, 15958549, 16040075, 16617094, 16799643, 16825293, 25734337, 8530498]
- NFKB1 (Nuclear factor NF-kappa-B p105 subunit) induces transcription of [this gene product] [CytReg, ExTRI, KEGG, RegNetwork, TFactS, TRED, TRRD, TRRUST, DoRothEA confidence A; PMID 10530453, 11112786, 15958549, 16040075, 7479086, 8530498]
- SP1 (Transcription factor Sp1) induces transcription of [this gene product] [CytReg, ExTRI, RegNetwork, TRED, TRRUST, DoRothEA confidence A; PMID 11112786, 11115149, 7479086]
- HMGA1 (High mobility group protein HMG-I/HMG-Y) induces transcription of [this gene product] [CytReg, ExTRI, TRRUST, DoRothEA confidence D; PMID 11112786, 7479086]
- AR (Androgen receptor) regulates transcription of [this gene product] [HTRIdb; PMID 20610535]
- ATF3 (Cyclic AMP-dependent transcription factor ATF-3) represses transcription of [this gene product] [ExTRI, NTNU.Curated; PMID 24470589]
- BRCA1 (Breast cancer type 1 susceptibility protein) represses transcription of [this gene product] [TRRUST; PMID 22120723]
- CEBPD (CCAAT/enhancer-binding protein delta) induces transcription of [this gene product] [SIGNOR, TRRUST, DoRothEA confidence D; PMID 23028973]
- CUX1 (Homeobox protein cut-like 1) represses transcription of [this gene product] [GEREDB, NTNU.Curated; PMID 11371564]
- CUX1 (Protein CASP) represses transcription of [this gene product] [GEREDB, NTNU.Curated; PMID 11371564]
- EGR1 (Early growth response protein 1) induces transcription of [this gene product] [ExTRI, NTNU.Curated; PMID 23872552]
- FOSB+JUN complex induces transcription of [this gene product] [ExTRI, NTNU.Curated; PMID 11115149]
- FOSB+JUNB complex induces transcription of [this gene product] [ExTRI, NTNU.Curated; PMID 11115149]
- FOSB+JUND complex induces transcription of [this gene product] [ExTRI, NTNU.Curated; PMID 11115149]
- FOSL1+JUN complex induces transcription of [this gene product] [ExTRI, NTNU.Curated; PMID 11115149]
- FOSL1+JUNB complex induces transcription of [this gene product] [ExTRI, NTNU.Curated; PMID 11115149]
- FOSL1+JUND complex induces transcription of [this gene product] [ExTRI, NTNU.Curated; PMID 11115149]
- FOSL2+JUN complex induces transcription of [this gene product] [ExTRI, NTNU.Curated; PMID 11115149]
- FOSL2+JUNB complex induces transcription of [this gene product] [ExTRI, NTNU.Curated; PMID 11115149]
- FOSL2+JUND complex induces transcription of [this gene product] [ExTRI, NTNU.Curated; PMID 11115149]
- FOS+JUN complex induces transcription of [this gene product] [ExTRI, NTNU.Curated; PMID 11115149]
- FOS+JUNB complex induces transcription of [this gene product] [ExTRI, NTNU.Curated; PMID 11115149]
- FOS+JUND complex induces transcription of [this gene product] [ExTRI, NTNU.Curated; PMID 11115149]
- GATA3 (Trans-acting T-cell-specific transcription factor GATA-3) inhibits (majority of sources) or activates [this gene product] [CytReg, TRRUST, DoRothEA confidence D; PMID 22120723]
- HSF1 (Heat shock factor protein 1) induces transcription of [this gene product] [CytReg; PMID 21266308]
- JUN complex induces transcription of [this gene product] [ExTRI, NTNU.Curated; PMID 11115149]
- JUN (Transcription factor Jun) induces transcription of [this gene product] [NTNU.Curated; PMID 11115149]
- JUNB complex induces transcription of [this gene product] [ExTRI, NTNU.Curated; PMID 11115149]
- JUNB+JUND complex induces transcription of [this gene product] [ExTRI, NTNU.Curated; PMID 11115149]
- JUND complex induces transcription of [this gene product] [ExTRI, NTNU.Curated; PMID 11115149]
- JUN+JUNB complex induces transcription of [this gene product] [ExTRI, NTNU.Curated; PMID 11115149]
- JUN+JUND complex induces transcription of [this gene product] [ExTRI, NTNU.Curated; PMID 11115149]
- MTA1 (Metastasis-associated protein MTA1) induces transcription of [this gene product] [SIGNOR; PMID 18719363]
- PARP1 (Poly [ADP-ribose] polymerase 1) regulates transcription of [this gene product] [TRRUST; PMID 11112786]
- PGR (Progesterone receptor) induces transcription of [this gene product] [ExTRI, NTNU.Curated; PMID 23747964]
- SMAD2 (SMAD family member 2) induces transcription of [this gene product] [CytReg; PMID 26252654]
- SMAD3 (SMAD family member 3) induces transcription of [this gene product] [CytReg; PMID 26252654]
- SP3 (Transcription factor Sp3) represses transcription of [this gene product] [CytReg, RegNetwork, TRED, DoRothEA confidence D; PMID 7479086]
- TFAP2A (Transcription factor AP-2-alpha) induces transcription of [this gene product] [ExTRI, NTNU.Curated; PMID 21134476]
- TFAP2C (Transcription factor AP-2 gamma) induces transcription of [this gene product] [ExTRI, NTNU.Curated; PMID 21134476]
- TFAP2E (Transcription factor AP-2-epsilon) induces transcription of [this gene product] [CytReg; PMID 21134476]
- TP53 (Cellular tumor antigen p53) induces transcription of [this gene product] [ExTRI, NTNU.Curated; PMID 19258312]
- VDR (Vitamin D3 receptor) induces transcription of [this gene product] [CytReg; PMID 24250750]
- Transcription factors without a cited paper, each regulates transcription of [this gene product]: REL [JASPAR, RegNetwork, TRED, DoRothEA confidence C]
- hsa-miR-181b-5p targets the mRNA of [this gene product] [ncRDeathDB; PMID 24484937]
- hsa-miR-27b* targets the mRNA of [this gene product] [miRTarBase; PMID 32782028]
- hsa-miR-302e targets the mRNA of [this gene product] [miRTarBase; PMID 34079750]
- hsa-miR-34b;hsa-miR-34b* targets the mRNA of [this gene product] [miRTarBase; PMID 36829591]
- hsa-miR-34c-5p targets the mRNA of [this gene product] [miRTarBase; PMID 36829591]
- Binding partners, no direction known: CEBPB [KEGG]; [this gene product] [HINT, HPRD, InnateDB; PMID 7806518, 8089846, 8397104]; FOS [KEGG]

Intercellular roles and location: extracellular, intracellular, ligand, secreted
SIGNOR pathways: Chemokines PDAC; iCAF signaling in PDAC

Target: CXCL1
Identifier: P09341
Protein name: Growth-regulated alpha protein